Curated chemical-gene interactions, Comparative Toxicogenomics Database (part 17 of 21)
Organism: Homo sapiens

- [[sodium arsenite results in increased abundance of Arsenic] co-treated with [manganese chloride results in increased abundance of the compound]] results in decreased expression of SMAD4 mRNA (PMID 39836092)
- [[sodium arsenite results in increased abundance of Arsenic] co-treated with [manganese chloride results in increased abundance of the compound]] results in decreased expression of SMAD6 mRNA (PMID 39836092)
- [[sodium arsenite results in increased abundance of Arsenic] co-treated with [manganese chloride results in increased abundance of the compound]] results in decreased expression of SMAD7 mRNA (PMID 39836092)
- [manganese chloride results in increased abundance of the compound] which results in decreased expression of SMAGP mRNA (PMID 39836092)
- [[sodium arsenite results in increased abundance of Arsenic] co-treated with [manganese chloride results in increased abundance of the compound]] results in increased expression of SMAGP mRNA (PMID 39836092)
- [manganese chloride results in increased abundance of the compound] which results in decreased expression of SMARCA4 mRNA (PMID 39836092)
- [manganese chloride results in increased abundance of the compound] which results in decreased expression of SMARCB1 mRNA (PMID 39836092)
- [[sodium arsenite results in increased abundance of Arsenic] co-treated with [manganese chloride results in increased abundance of the compound]] results in decreased expression of SMC2 mRNA (PMID 39836092)
- [manganese chloride results in increased abundance of the compound] which results in decreased expression of SMC5 mRNA (PMID 39836092)
- [manganese chloride results in increased abundance of the compound] which results in decreased expression of SMCHD1 mRNA (PMID 39836092)
- [[sodium arsenite results in increased abundance of Arsenic] co-treated with [manganese chloride results in increased abundance of the compound]] results in increased expression of SMCR8 mRNA (PMID 39836092)
- [manganese chloride results in increased abundance of the compound] which results in decreased expression of SMG6 mRNA (PMID 39836092)
- [manganese chloride results in increased abundance of the compound] which results in increased expression of SMIM13 mRNA (PMID 39836092)
- [[sodium arsenite results in increased abundance of Arsenic] co-treated with [manganese chloride results in increased abundance of the compound]] results in increased expression of SMN1 mRNA (PMID 39836092)
- [[sodium arsenite results in increased abundance of Arsenic] co-treated with [manganese chloride results in increased abundance of the compound]] results in decreased expression of SMOC1 mRNA (PMID 39836092)
- [manganese chloride results in increased abundance of the compound] which results in increased expression of SMTN mRNA (PMID 39836092)
- [[sodium arsenite results in increased abundance of Arsenic] co-treated with [manganese chloride results in increased abundance of the compound]] results in increased expression of SMTN mRNA (PMID 39836092)
- [[sodium arsenite results in increased abundance of Arsenic] co-treated with [manganese chloride results in increased abundance of the compound]] results in increased expression of SMUG1 mRNA (PMID 39836092)
- [[sodium arsenite results in increased abundance of Arsenic] co-treated with [manganese chloride results in increased abundance of the compound]] results in decreased expression of SMYD4 mRNA (PMID 39836092)
- [[sodium arsenite results in increased abundance of Arsenic] co-treated with [manganese chloride results in increased abundance of the compound]] results in increased expression of SNAPC2 mRNA (PMID 39836092)
- [[sodium arsenite results in increased abundance of Arsenic] co-treated with [manganese chloride results in increased abundance of the compound]] results in increased expression of SNAPC3 mRNA (PMID 39836092)
- [[sodium arsenite results in increased abundance of Arsenic] co-treated with [manganese chloride results in increased abundance of the compound]] results in increased expression of SNAPC4 mRNA (PMID 39836092)
- [manganese chloride results in increased abundance of the compound] which results in increased expression of SNCA protein (PMID 32659473)
- the compound promotes the reaction [SNCA protein binds to SNCA protein] (PMID 25416158)
- [[sodium arsenite results in increased abundance of Arsenic] co-treated with [manganese chloride results in increased abundance of the compound]] results in decreased expression of SNCA mRNA (PMID 39836092)
- [[sodium arsenite results in increased abundance of Arsenic] co-treated with [manganese chloride results in increased abundance of the compound]] results in increased expression of SNIP1 mRNA (PMID 39836092)
- [manganese chloride results in increased abundance of the compound] which results in decreased expression of SNRNP200 mRNA (PMID 39836092)
- [[sodium arsenite results in increased abundance of Arsenic] co-treated with [manganese chloride results in increased abundance of the compound]] results in decreased expression of SNRNP200 mRNA (PMID 39836092)
- [[sodium arsenite results in increased abundance of Arsenic] co-treated with [manganese chloride results in increased abundance of the compound]] results in increased expression of SNRPB2 mRNA (PMID 39836092)
- [manganese chloride results in increased abundance of the compound] which results in increased expression of SNUPN mRNA (PMID 39836092)
- [[sodium arsenite results in increased abundance of Arsenic] co-treated with [manganese chloride results in increased abundance of the compound]] results in decreased expression of SNX1 mRNA (PMID 39836092)
- [[sodium arsenite results in increased abundance of Arsenic] co-treated with [manganese chloride results in increased abundance of the compound]] results in decreased expression of SNX14 mRNA (PMID 39836092)
- [manganese chloride results in increased abundance of the compound] which results in increased expression of SNX15 mRNA (PMID 39836092)
- [manganese chloride results in increased abundance of the compound] which results in increased expression of SNX16 mRNA (PMID 39836092)
- [[sodium arsenite results in increased abundance of Arsenic] co-treated with [manganese chloride results in increased abundance of the compound]] results in increased expression of SNX16 mRNA (PMID 39836092)
- [[sodium arsenite results in increased abundance of Arsenic] co-treated with [manganese chloride results in increased abundance of the compound]] results in increased expression of SNX21 mRNA (PMID 39836092)
- [[sodium arsenite results in increased abundance of Arsenic] co-treated with [manganese chloride results in increased abundance of the compound]] results in decreased expression of SNX25 mRNA (PMID 39836092)
- [manganese chloride results in increased abundance of the compound] which results in increased expression of SNX33 mRNA (PMID 39836092)
- [manganese chloride results in increased abundance of the compound] which results in increased expression of SNX4 mRNA (PMID 39836092)
- [[sodium arsenite results in increased abundance of Arsenic] co-treated with [manganese chloride results in increased abundance of the compound]] results in increased expression of SNX4 mRNA (PMID 39836092)
- [manganese chloride results in increased abundance of the compound] which results in decreased expression of SNX5 mRNA (PMID 39836092)
- [[sodium arsenite results in increased abundance of Arsenic] co-treated with [manganese chloride results in increased abundance of the compound]] results in decreased expression of SNX5 mRNA (PMID 39836092)
- [manganese chloride results in increased abundance of the compound] which results in decreased expression of SOCS2 mRNA (PMID 39836092)
- [[sodium arsenite results in increased abundance of Arsenic] co-treated with [manganese chloride results in increased abundance of the compound]] results in decreased expression of SOCS2 mRNA (PMID 39836092)
- [[sodium arsenite results in increased abundance of Arsenic] co-treated with [manganese chloride results in increased abundance of the compound]] results in decreased expression of SOCS5 mRNA (PMID 39836092)
- [[sodium arsenite results in increased abundance of Arsenic] co-treated with [manganese chloride results in increased abundance of the compound]] results in increased expression of SOD1 mRNA (PMID 39836092)
- [[sodium arsenite results in increased abundance of Arsenic] co-treated with [manganese chloride results in increased abundance of the compound]] results in increased expression of SORD mRNA (PMID 39836092)
- [[sodium arsenite results in increased abundance of Arsenic] co-treated with [manganese chloride results in increased abundance of the compound]] results in decreased expression of SOX13 mRNA (PMID 39836092)
- [[sodium arsenite results in increased abundance of Arsenic] co-treated with [manganese chloride results in increased abundance of the compound]] results in decreased expression of SP100 mRNA (PMID 39836092)
- [manganese chloride results in increased abundance of the compound] which results in decreased expression of SPAG5 mRNA (PMID 39836092)
- [manganese chloride results in increased abundance of the compound] which results in decreased expression of SPAG7 mRNA (PMID 39836092)
- [[sodium arsenite results in increased abundance of Arsenic] co-treated with [manganese chloride results in increased abundance of the compound]] results in increased expression of SPATA2 mRNA (PMID 39836092)
- [[sodium arsenite results in increased abundance of Arsenic] co-treated with [manganese chloride results in increased abundance of the compound]] results in decreased expression of SPATA6 mRNA (PMID 39836092)
- [manganese chloride results in increased abundance of the compound] which results in decreased expression of SPATA6L mRNA (PMID 39836092)
- [[sodium arsenite results in increased abundance of Arsenic] co-treated with [manganese chloride results in increased abundance of the compound]] results in decreased expression of SPATA6L mRNA (PMID 39836092)
- [[sodium arsenite results in increased abundance of Arsenic] co-treated with [manganese chloride results in increased abundance of the compound]] results in decreased expression of SPC24 mRNA (PMID 39836092)
- [manganese chloride results in increased abundance of the compound] which results in increased expression of SPCS1 mRNA (PMID 39836092)
- [[sodium arsenite results in increased abundance of Arsenic] co-treated with [manganese chloride results in increased abundance of the compound]] results in increased expression of SPCS1 mRNA (PMID 39836092)
- [manganese chloride results in increased abundance of the compound] which results in decreased expression of SPCS2 mRNA (PMID 39836092)
- [manganese chloride results in increased abundance of the compound] which results in increased expression of SPCS2 mRNA (PMID 39836092)
- [[sodium arsenite results in increased abundance of Arsenic] co-treated with [manganese chloride results in increased abundance of the compound]] results in decreased expression of SPCS2 mRNA (PMID 39836092)
- [[sodium arsenite results in increased abundance of Arsenic] co-treated with [manganese chloride results in increased abundance of the compound]] results in increased expression of SPCS2 mRNA (PMID 39836092)
- [manganese chloride results in increased abundance of the compound] which results in increased expression of SPCS3 mRNA (PMID 39836092)
- [[sodium arsenite results in increased abundance of Arsenic] co-treated with [manganese chloride results in increased abundance of the compound]] results in decreased expression of SPDL1 mRNA (PMID 39836092)
- [[sodium arsenite results in increased abundance of Arsenic] co-treated with [manganese chloride results in increased abundance of the compound]] results in decreased expression of SPECC1L mRNA (PMID 39836092)
- [manganese chloride results in increased abundance of the compound] which results in decreased expression of SPG11 mRNA (PMID 39836092)
- [[sodium arsenite results in increased abundance of Arsenic] co-treated with [manganese chloride results in increased abundance of the compound]] results in decreased expression of SPG11 mRNA (PMID 39836092)
- [manganese chloride results in increased abundance of the compound] which results in decreased expression of SPG7 mRNA (PMID 39836092)
- [[sodium arsenite results in increased abundance of Arsenic] co-treated with [manganese chloride results in increased abundance of the compound]] results in increased expression of SPIN2B mRNA (PMID 39836092)
- [[sodium arsenite results in increased abundance of Arsenic] co-treated with [manganese chloride results in increased abundance of the compound]] results in decreased expression of SPIN4 mRNA (PMID 39836092)
- [manganese chloride results in increased abundance of the compound] which results in increased expression of SPINDOC mRNA (PMID 39836092)
- [[sodium arsenite results in increased abundance of Arsenic] co-treated with [manganese chloride results in increased abundance of the compound]] results in increased expression of SPINDOC mRNA (PMID 39836092)
- [manganese chloride results in increased abundance of the compound] which results in decreased expression of SPIRE1 mRNA (PMID 39836092)
- [[sodium arsenite results in increased abundance of Arsenic] co-treated with [manganese chloride results in increased abundance of the compound]] results in increased expression of SPNS1 mRNA (PMID 39836092)
- [[sodium arsenite results in increased abundance of Arsenic] co-treated with [manganese chloride results in increased abundance of the compound]] results in decreased expression of SPPL2B mRNA (PMID 39836092)
- [[sodium arsenite results in increased abundance of Arsenic] co-treated with [manganese chloride results in increased abundance of the compound]] results in increased expression of SPRING1 mRNA (PMID 39836092)
- [[sodium arsenite results in increased abundance of Arsenic] co-treated with [manganese chloride results in increased abundance of the compound]] results in decreased expression of SPRY1 mRNA (PMID 39836092)
- [manganese chloride results in increased abundance of the compound] which results in decreased expression of SPTAN1 mRNA (PMID 39836092)
- [[sodium arsenite results in increased abundance of Arsenic] co-treated with [manganese chloride results in increased abundance of the compound]] results in decreased expression of SPTAN1 mRNA (PMID 39836092)
- [[sodium arsenite results in increased abundance of Arsenic] co-treated with [manganese chloride results in increased abundance of the compound]] results in decreased expression of SPTSSA mRNA (PMID 39836092)
- [[sodium arsenite results in increased abundance of Arsenic] co-treated with [manganese chloride results in increased abundance of the compound]] results in increased expression of SQSTM1 mRNA (PMID 39836092)
- [the compound binds to N'-((2-hydroxyphenyl)carbonothioyl)pyridine-2-carbohydrazide] which results in decreased expression of SRC protein (PMID 16600465)
- [[sodium arsenite results in increased abundance of Arsenic] co-treated with [manganese chloride results in increased abundance of the compound]] results in decreased expression of SREBF1 mRNA (PMID 39836092)
- [[sodium arsenite results in increased abundance of Arsenic] co-treated with [manganese chloride results in increased abundance of the compound]] results in decreased expression of SREBF2 mRNA (PMID 39836092)
- [manganese chloride results in increased abundance of the compound] which results in increased expression of SREK1IP1 mRNA (PMID 39836092)
- [[sodium arsenite results in increased abundance of Arsenic] co-treated with [manganese chloride results in increased abundance of the compound]] results in increased expression of SREK1IP1 mRNA (PMID 39836092)
- [[sodium arsenite results in increased abundance of Arsenic] co-treated with [manganese chloride results in increased abundance of the compound]] results in decreased expression of SRGAP2C mRNA (PMID 39836092)
- [manganese chloride results in increased abundance of the compound] which results in increased expression of SRGN mRNA (PMID 39836092)
- [[sodium arsenite results in increased abundance of Arsenic] co-treated with [manganese chloride results in increased abundance of the compound]] results in increased expression of SRGN mRNA (PMID 39836092)
- [manganese chloride results in increased abundance of the compound] which results in increased expression of SRI mRNA (PMID 39836092)
- [[sodium arsenite results in increased abundance of Arsenic] co-treated with [manganese chloride results in increased abundance of the compound]] results in increased expression of SRI mRNA (PMID 39836092)
- [[sodium arsenite results in increased abundance of Arsenic] co-treated with [manganese chloride results in increased abundance of the compound]] results in increased expression of SRM mRNA (PMID 39836092)
- [manganese chloride results in increased abundance of the compound] which results in increased expression of SRP9 mRNA (PMID 39836092)
- [manganese chloride results in increased abundance of the compound] which results in increased expression of SRPK1 mRNA (PMID 39836092)
- [[sodium arsenite results in increased abundance of Arsenic] co-treated with [manganese chloride results in increased abundance of the compound]] results in increased expression of SRPK1 mRNA (PMID 39836092)
- [manganese chloride results in increased abundance of the compound] which results in increased expression of SRPK2 mRNA (PMID 39836092)
- [[sodium arsenite results in increased abundance of Arsenic] co-treated with [manganese chloride results in increased abundance of the compound]] results in increased expression of SRPK2 mRNA (PMID 39836092)
- [[sodium arsenite results in increased abundance of Arsenic] co-treated with [manganese chloride results in increased abundance of the compound]] results in increased expression of SRPRB mRNA (PMID 39836092)
- [[sodium arsenite results in increased abundance of Arsenic] co-treated with [manganese chloride results in increased abundance of the compound]] results in decreased expression of SRSF5 mRNA (PMID 39836092)
- [manganese chloride results in increased abundance of the compound] which results in increased expression of SRSF8 mRNA (PMID 39836092)
- [[sodium arsenite results in increased abundance of Arsenic] co-treated with [manganese chloride results in increased abundance of the compound]] results in increased expression of SRSF8 mRNA (PMID 39836092)
- [[sodium arsenite results in increased abundance of Arsenic] co-treated with [manganese chloride results in increased abundance of the compound]] results in increased expression of SRXN1 mRNA (PMID 39836092)
- [manganese chloride results in increased abundance of the compound] which results in increased expression of SSBP1 mRNA (PMID 39836092)
- [[sodium arsenite results in increased abundance of Arsenic] co-treated with [manganese chloride results in increased abundance of the compound]] results in increased expression of SSBP1 mRNA (PMID 39836092)
- [[sodium arsenite results in increased abundance of Arsenic] co-treated with [manganese chloride results in increased abundance of the compound]] results in decreased expression of SSBP2 mRNA (PMID 39836092)
- [[sodium arsenite results in increased abundance of Arsenic] co-treated with [manganese chloride results in increased abundance of the compound]] results in decreased expression of SSH3 mRNA (PMID 39836092)
- [[sodium arsenite results in increased abundance of Arsenic] co-treated with [manganese chloride results in increased abundance of the compound]] results in increased expression of SSR3 mRNA (PMID 39836092)
- [manganese chloride results in increased abundance of the compound] which results in increased expression of SSR4 mRNA (PMID 39836092)
- [[sodium arsenite results in increased abundance of Arsenic] co-treated with [manganese chloride results in increased abundance of the compound]] results in increased expression of SSR4 mRNA (PMID 39836092)
- [[sodium arsenite results in increased abundance of Arsenic] co-treated with [manganese chloride results in increased abundance of the compound]] results in decreased expression of ST3GAL5 mRNA (PMID 39836092)
- [manganese chloride results in increased abundance of the compound] which results in increased expression of ST6GAL1 mRNA (PMID 39836092)
- [[sodium arsenite results in increased abundance of Arsenic] co-treated with [manganese chloride results in increased abundance of the compound]] results in increased expression of ST6GAL1 mRNA (PMID 39836092)
- [[sodium arsenite results in increased abundance of Arsenic] co-treated with [manganese chloride results in increased abundance of the compound]] results in decreased expression of STAG1 mRNA (PMID 39836092)
- [[sodium arsenite results in increased abundance of Arsenic] co-treated with [manganese chloride results in increased abundance of the compound]] results in decreased expression of STARD4 mRNA (PMID 39836092)
- [[sodium arsenite results in increased abundance of Arsenic] co-treated with [manganese chloride results in increased abundance of the compound]] results in decreased expression of STARD9 mRNA (PMID 39836092)
- [manganese chloride results in increased abundance of the compound] which results in increased expression of STAT2 mRNA (PMID 39836092)
- [[sodium arsenite results in increased abundance of Arsenic] co-treated with [manganese chloride results in increased abundance of the compound]] results in decreased expression of STAT3 mRNA (PMID 39836092)
- [[sodium arsenite results in increased abundance of Arsenic] co-treated with [manganese chloride results in increased abundance of the compound]] results in increased expression of STAT6 mRNA (PMID 39836092)
- [manganese chloride results in increased abundance of the compound] which results in increased expression of STAU2 mRNA (PMID 39836092)
- [manganese chloride results in increased abundance of the compound] which results in increased expression of STEAP1B mRNA (PMID 39836092)
- [[sodium arsenite results in increased abundance of Arsenic] co-treated with [manganese chloride results in increased abundance of the compound]] results in increased expression of STEAP1B mRNA (PMID 39836092)
- [[sodium arsenite results in increased abundance of Arsenic] co-treated with [manganese chloride results in increased abundance of the compound]] results in increased expression of STEEP1 mRNA (PMID 39836092)
- [[sodium arsenite results in increased abundance of Arsenic] co-treated with [manganese chloride results in increased abundance of the compound]] results in increased expression of STIMATE mRNA (PMID 39836092)
- [[sodium arsenite results in increased abundance of Arsenic] co-treated with [manganese chloride results in increased abundance of the compound]] results in decreased expression of STING1 mRNA (PMID 39836092)
- [[sodium arsenite results in increased abundance of Arsenic] co-treated with [manganese chloride results in increased abundance of the compound]] results in increased expression of STIP1 mRNA (PMID 39836092)
- [[sodium arsenite results in increased abundance of Arsenic] co-treated with [manganese chloride results in increased abundance of the compound]] results in decreased expression of STK25 mRNA (PMID 39836092)
- [[sodium arsenite results in increased abundance of Arsenic] co-treated with [manganese chloride results in increased abundance of the compound]] results in increased expression of STK38L mRNA (PMID 39836092)
- [manganese chloride results in increased abundance of the compound] which results in increased expression of STK4 mRNA (PMID 39836092)
- [[sodium arsenite results in increased abundance of Arsenic] co-treated with [manganese chloride results in increased abundance of the compound]] results in increased expression of STK4 mRNA (PMID 39836092)
- [[sodium arsenite results in increased abundance of Arsenic] co-treated with [manganese chloride results in increased abundance of the compound]] results in increased expression of STK40 mRNA (PMID 39836092)
- [manganese chloride results in increased abundance of the compound] which results in decreased expression of STOX1 mRNA (PMID 39836092)
- [[sodium arsenite results in increased abundance of Arsenic] co-treated with [manganese chloride results in increased abundance of the compound]] results in decreased expression of STOX1 mRNA (PMID 39836092)
- [manganese chloride results in increased abundance of the compound] which results in decreased expression of STUB1 mRNA (PMID 39836092)
- [[sodium arsenite results in increased abundance of Arsenic] co-treated with [manganese chloride results in increased abundance of the compound]] results in decreased expression of STX2 mRNA (PMID 39836092)
- [manganese chloride results in increased abundance of the compound] which results in increased expression of STX7 mRNA (PMID 39836092)
- [manganese chloride results in increased abundance of the compound] which results in increased expression of STXBP6 mRNA (PMID 39836092)
- [[sodium arsenite results in increased abundance of Arsenic] co-treated with [manganese chloride results in increased abundance of the compound]] results in increased expression of STXBP6 mRNA (PMID 39836092)
- [[sodium arsenite results in increased abundance of Arsenic] co-treated with [manganese chloride results in increased abundance of the compound]] results in decreased expression of SUCLG2 mRNA (PMID 39836092)
- [manganese chloride results in increased abundance of the compound] which results in decreased expression of SUDS3 mRNA (PMID 39836092)
- [manganese chloride results in increased abundance of the compound] which results in decreased expression of SULF1 mRNA (PMID 39836092)
- [[sodium arsenite results in increased abundance of Arsenic] co-treated with [manganese chloride results in increased abundance of the compound]] results in decreased expression of SULF1 mRNA (PMID 39836092)
- [[sodium arsenite results in increased abundance of Arsenic] co-treated with [manganese chloride results in increased abundance of the compound]] results in decreased expression of SULF2 mRNA (PMID 39836092)
- the compound promotes the reaction [SULT1A3 protein results in increased sulfation of Dihydroxyphenylalanine] (PMID 12424257)
- [manganese chloride results in increased abundance of the compound] which results in decreased expression of SUPT20HL2 mRNA (PMID 39836092)
- [[sodium arsenite results in increased abundance of Arsenic] co-treated with [manganese chloride results in increased abundance of the compound]] results in increased expression of SURF4 mRNA (PMID 39836092)
- [[sodium arsenite results in increased abundance of Arsenic] co-treated with [manganese chloride results in increased abundance of the compound]] results in decreased expression of SV2A mRNA (PMID 39836092)
- [[sodium arsenite results in increased abundance of Arsenic] co-treated with [manganese chloride results in increased abundance of the compound]] results in decreased expression of SVEP1 mRNA (PMID 39836092)
- [manganese chloride results in increased abundance of the compound] which results in increased expression of SYDE2 mRNA (PMID 39836092)
- [[sodium arsenite results in increased abundance of Arsenic] co-treated with [manganese chloride results in increased abundance of the compound]] results in decreased expression of SYNE2 mRNA (PMID 39836092)
- [[sodium arsenite results in increased abundance of Arsenic] co-treated with [manganese chloride results in increased abundance of the compound]] results in decreased expression of SYNPO mRNA (PMID 39836092)
- [[sodium arsenite results in increased abundance of Arsenic] co-treated with [manganese chloride results in increased abundance of the compound]] results in increased expression of SYPL1 mRNA (PMID 39836092)
- [manganese chloride results in increased abundance of the compound] which results in increased expression of SYT11 mRNA (PMID 39836092)
- [manganese chloride results in increased abundance of the compound] which results in increased expression of SYT14 mRNA (PMID 39836092)
- [[sodium arsenite results in increased abundance of Arsenic] co-treated with [manganese chloride results in increased abundance of the compound]] results in increased expression of SYT14 mRNA (PMID 39836092)
- [manganese chloride results in increased abundance of the compound] which results in decreased expression of TADA2B mRNA (PMID 39836092)
- [[sodium arsenite results in increased abundance of Arsenic] co-treated with [manganese chloride results in increased abundance of the compound]] results in decreased expression of TADA3 mRNA (PMID 39836092)
- [[sodium arsenite results in increased abundance of Arsenic] co-treated with [manganese chloride results in increased abundance of the compound]] results in increased expression of TAF10 mRNA (PMID 39836092)
- [manganese chloride results in increased abundance of the compound] which results in increased expression of TAF12 mRNA (PMID 39836092)
- [[sodium arsenite results in increased abundance of Arsenic] co-treated with [manganese chloride results in increased abundance of the compound]] results in increased expression of TAF13 mRNA (PMID 39836092)
- [manganese chloride results in increased abundance of the compound] which results in decreased expression of TAF15 mRNA (PMID 39836092)
- [[sodium arsenite results in increased abundance of Arsenic] co-treated with [manganese chloride results in increased abundance of the compound]] results in decreased expression of TAF15 mRNA (PMID 39836092)
- [[sodium arsenite results in increased abundance of Arsenic] co-treated with [manganese chloride results in increased abundance of the compound]] results in increased expression of TAF1C mRNA (PMID 39836092)
- [[sodium arsenite results in increased abundance of Arsenic] co-treated with [manganese chloride results in increased abundance of the compound]] results in increased expression of TAF2 mRNA (PMID 39836092)

Compound: Manganese (MeSH D008345)
